A compound

Properties
  Formula: C2H3O2R

Name of this compound: Hydroxyaldehyde
KEGG compound C06461

Cross-references
  PubChem: 8693
  ChEBI: 50413
